BCCP2, biotin carboxyl carrier protein 2 (Arabidopsis thaliana)

Lipid-related gene in the LIPID MAPS Proteome Database (LMP009949). Gene ID 831406. UniProt Q9LLC1.

Synonyms: biotin carboxyl carrier protein 2; BIOTIN CARBOXYL-CARRIER PROTEIN; CAC1-B; T20K14.140; T20K14_140
Alternate names: biotin carboxyl carrier protein 2
Function: This protein is a component of the acetyl coenzyme A carboxylase complex; first, biotin carboxylase catalyzes the carboxylation of the carrier protein and then the transcarboxylase transfers the carboxyl group to form malonyl-CoA.
Pathway: Lipid metabolism; fatty acid biosynthesis.
Similarity: Contains 1 biotinyl-binding domain. {ECO:0000255 PROSITE-ProRule:PRU01066, ECO:0000305}.
Subcellular Location: Plastid, chloroplast {ECO:0000269 PubMed:11299381}.
Subunit: Acetyl-CoA carboxylase is a heterohexamer composed of biotin carboxyl carrier protein, biotin carboxylase and 2 subunits each of ACCase subunit alpha and ACCase plastid-coded subunit beta (accD).
Tissue Specificity: Primarily expressed in 7 to 10 days after flowering seeds at levels approximately 2-fold less abundant than BCCP1. {ECO:0000269 PubMed:11299381}.
KEGG pathways: Carbon metabolism; Fatty acid biosynthesis; Pyruvate metabolism
GO function: acetyl-CoA carboxylase activity (IEA)
GO process: fatty acid biosynthetic process (IEA)
GO component: acetyl-CoA carboxylase complex (IEA); chloroplast envelope (IDA); chloroplast stroma (IDA)
Domains: Acetyl-CoA biotin carboxyl carrier; Biotin-binding site; Biotin/lipoyl attachment; Single hybrid motif